# IL-24
Type: peptide

Targets:
Interleukin-20 receptor [IL20RA|IL20RB] (agonist; human)
Interleukin-22α1/20β heteromer [IL20RB|IL22RA1] (agonist; human)